Reaction: S-adenosyl-L-methionine:gamma-tocopherol 5-O-methyltransferase
KEGG reaction R07236

Equation:
S-Adenosyl-L-methionine + gamma-Tocopherol <=> S-Adenosyl-L-homocysteine + alpha-Tocopherol

Compounds:
* S-Adenosyl-L-methionine (C00019, C15H22N6O5S)
* S-Adenosyl-L-homocysteine (C00021, C14H20N6O5S)
* alpha-Tocopherol (C02477, C29H50O2)
* gamma-Tocopherol (C02483, C28H48O2)

Substrate-product pairs:
* S-Adenosyl-L-methionine / S-Adenosyl-L-homocysteine (RC00003)
* alpha-Tocopherol / gamma-Tocopherol (RC01662)

Pathways:
* Ubiquinone and other terpenoid-quinone biosynthesis (map00130)
* Metabolic pathways (map01100)
* Biosynthesis of secondary metabolites (map01110)
* Biosynthesis of cofactors (map01240)

Modules:
* Tocopherol/tocotorienol biosynthesis, homogentisate + phytyl/geranylgeranyl-PP => tocopherol/tocotorienol (M00112)

Enzymes:
* tocopherol C-methyltransferase (EC 2.1.1.95)

Orthologs:
* tocopherol O-methyltransferase (K05928): Arabidopsis G-TMT

Cross-references:
* RHEA: 24015
